phthiocerol precursor bound coenzyme A (cpd16027) in ModelSEED biochemistry

formula C53H93N7O20P3S, charge -3, mass 1272.0

BiGG prephthcoa

Formed in:
- ATP + CoA + H+ + phthiocerol precursor <=> PPi + AMP + phthiocerol precursor bound coenzyme A (rxn10688)
Consumed in:
- ACP + phthiocerol precursor bound coenzyme A <=> CoA + 2 H+ + phthiocerol precursor bound ACP (rxn10720)